Human Subtilase SKI-1/S1P Is a Master Regulator of the HCV Lifecycle and a Potential Host Cell Target for Developing Indirect-Acting Antiviral Agents
Human Subtilase SKI-1/S1P Is a Master Regulator of the HCV Lifecycle and a Potential Host Cell Target for Developing Indirect-Acting Antiviral Agents. Andrea D. Olmstead, et al. PLoS Pathog. 2012 Jan;8(1):e1002468. PMC3252376, F7

(1) The inactive SKI-1/S1P zymogen is biosynthesized in the ER and traffics to the Golgi apparatus following intramolecular autocatalytic maturation of the proenzyme , , , . (2) During HCV infection, the SREBP pathway is activated by a variety of molecular mechanisms , –. (3) For SREBP to activate genes involved in lipid biosynthesis, its N-terminal domain must be released through sequential endoproteolytic cleavage first by SKI-1/S1P and then by S2P , . (4) The released N-terminal domain translocates to the nucleus and activates various aspects of lipid metabolism . (5) Activation of lipid biosynthesis increases LD formation where the HCV core protein localizes to orchestrate HCV assembly and subsequent secretion , , . (6) Biosynthesis of LDLR, a proposed receptor for HCV entry, is also activated by SREBP signaling , , . (7) Spn4A.RRLL(s) is a secretory pathway-expressed serpin (). (8) Spn4A.RRLL(s) interacts and forms a covalent complex with enzymatically active SKI-1/S1P molecules ( and ) in the Golgi apparatus preventing SKI-1/S1P-mediated endoproteolytic cleavage of SREBP protein (). (9) A small-molecule inhibitor PF-429242 also efficiently inhibits SKI-1/S1P endoproteolytic activity (). (10) SKI-1/S1P inhibition blocks expression of the putative HCV receptor, LDLR (4), and reduces HCV entry (). (11) The expression of other SREBP-regulated genes, such as PCSK9 and SREBP-2, are also blocked (). (12) Downstream lipid synthesis is interrupted resulting in overall reduced intracellular cholesterol-ester and triglyceride abundance (). (12) This is then detected as a decrease in LD abundance (), which impedes assembly and secretion of infectious HCV particles.

Automatic matches of the figure's words to Homo sapiens gene names (unchecked): MBTPS1, LDLR, PCSK9, SREBF2
